5,6,7,8-tetrahydromethanopterin biosynthesis in Thermoplasma acidophilum (strain ATCC 25905 / DSM 1728 / JCM 9062 / NBRC 15155 / AMRC-C165)

Class: Cofactor biosynthesis

Member: GTP cyclohydrolase MptA, gene mptA (Ta1138), UniProt Q9HJ35, EC 3.5.4.39
  GTP + H2O = 7,8-dihydroneopterin 2',3'-cyclic phosphate + formate + diphosphate + H(+) [RHEA:25860]
  Cofactors: Fe(2+)
  Function: Converts GTP to 7,8-dihydro-D-neopterin 2',3'-cyclic phosphate, the first intermediate in the biosynthesis of coenzyme methanopterin.
  Evidence for the pathway: by sequence model
